Lypd4 mouse PMID:32040177
Organism: Mus musculus
Type: Gene Ontology causal activity model
Gene products: Lypd4

Activities:
1. activity of Lypd4 [mutant phenotype: PMID 32040177]
   is causally upstream of or within single fertilization [mutant phenotype: PMID 32040177]

2. activity of Lypd4 [direct assay: PMID 32040177]
   occurs in: testis [PMID 32040177]

3. activity of Lypd4 [direct assay: PMID 32040177]
   occurs in: sperm [PMID 32040177]

4. activity of Lypd4 [mutant phenotype: PMID 32040177]
   is causally upstream of or within sperm migration through the uterotubal junction [mutant phenotype: PMID 32040177]

5. activity of Lypd4 [direct assay: PMID 32040177]
   occurs in: spermatid [PMID 32040177]

6. activity of Lypd4 [direct assay: PMID 32040177]
   occurs in: acrosomal vesicle [PMID 32040177]

7. activity of Lypd4 [mutant phenotype: PMID 32040177]
   is causally upstream of or within binding of sperm to zona pellucida [mutant phenotype: PMID 32040177]